Organism: Staphylococcus aureus subsp. aureus N315
Source: RegPrecise 3
Regulator type: Transcription factor
Regulation mode: repressor
Size: 3 genes in 1 operons
Method: comparative genomics reconstruction; positions are relative to the first gene's start codon

Regulated operons:
- rbsU-rbsD-rbsK. Site: TTGGTAAAACGTTTTACTAA at -43 (score 7.4). Genes: rbsU (SA0260): Putative ribose uptake protein RbsU, GRP transporter family (TC 2.A.7.5); rbsD (SA0259): D-ribose pyranase (D-ribose mutarotase) (EC 5.5.1.n1); rbsK (SA0258): Ribokinase (EC 2.7.1.15).

Regulon: RbsR regulon
Biological process: Ribose utilization
Effector: Ribose
Regulator family: LacI
Regulator locus tag: SA0261
Regulog: RbsR - Staphylococcaceae
